Pathway: L-tryptophan biosynthesis
Organism: Ralstonia nicotianae (strain ATCC BAA-1114 / GMI1000) (Ralstonia solanacearum)

Class: Amino-acid biosynthesis

Sub-pathway: L-tryptophan from chorismate
Step 2 of 5: Anthranilate phosphoribosyltransferase 1, gene trpD1 (RSc2884), UniProt Q8XVE7, EC 2.4.2.18
  N-(5-phospho-beta-D-ribosyl)anthranilate + diphosphate = 5-phospho-alpha-D-ribose 1-diphosphate + anthranilate [RHEA:11768]
  Cofactors: Mg(2+)
  Function: Catalyzes the transfer of the phosphoribosyl group of 5-phosphorylribose-1-pyrophosphate (PRPP) to anthranilate to yield N-(5'-phosphoribosyl)-anthranilate (PRA).
  Evidence for the pathway: by sequence model
Step 2 of 5: Anthranilate phosphoribosyltransferase 2, gene trpD2 (RSp0681), UniProt Q8XS00, EC 2.4.2.18
  N-(5-phospho-beta-D-ribosyl)anthranilate + diphosphate = 5-phospho-alpha-D-ribose 1-diphosphate + anthranilate [RHEA:11768]
  Cofactors: Mg(2+)
  Function: Catalyzes the transfer of the phosphoribosyl group of 5-phosphorylribose-1-pyrophosphate (PRPP) to anthranilate to yield N-(5'-phosphoribosyl)-anthranilate (PRA).
  Evidence for the pathway: by sequence model
Step 3 of 5: N-(5'-phosphoribosyl)anthranilate isomerase, gene trpF (RSc1984), UniProt Q8XXX9, EC 5.3.1.24
  N-(5-phospho-beta-D-ribosyl)anthranilate = 1-(2-carboxyphenylamino)-1-deoxy-D-ribulose 5-phosphate [RHEA:21540]
  Evidence for the pathway: by sequence model
Step 4 of 5: Indole-3-glycerol phosphate synthase 1, gene trpC1 (RSc2885), UniProt Q8XVE6, EC 4.1.1.48
  1-(2-carboxyphenylamino)-1-deoxy-D-ribulose 5-phosphate + H(+) = (1S,2R)-1-C-(indol-3-yl)glycerol 3-phosphate + CO2 + H2O [RHEA:23476]
Step 4 of 5: Indole-3-glycerol phosphate synthase 2, gene trpC2 (RSp0680), UniProt Q8XS01, EC 4.1.1.48
  1-(2-carboxyphenylamino)-1-deoxy-D-ribulose 5-phosphate + H(+) = (1S,2R)-1-C-(indol-3-yl)glycerol 3-phosphate + CO2 + H2O [RHEA:23476]
Step 5 of 5: Tryptophan synthase alpha chain, gene trpA (RSc1981), UniProt Q8XXY2, EC 4.2.1.20
  (1S,2R)-1-C-(indol-3-yl)glycerol 3-phosphate + L-serine = D-glyceraldehyde 3-phosphate + L-tryptophan + H2O [RHEA:10532]
  Evidence for the pathway: by sequence model
Step 5 of 5: Tryptophan synthase beta chain, gene trpB (RSc1983), UniProt Q8XXY0, EC 4.2.1.20
  (1S,2R)-1-C-(indol-3-yl)glycerol 3-phosphate + L-serine = D-glyceraldehyde 3-phosphate + L-tryptophan + H2O [RHEA:10532]
  Cofactors: pyridoxal 5'-phosphate
  Evidence for the pathway: by sequence model
